T-2 Toxin
Homo sapiens, Comparative Toxicogenomics Database, MeSH D013605

T-2 Toxin results in decreased expression of mRNA:
- ANGPTL7, ASAP3, ASNS, ASS1, ATP8B2, CCN3, CD24, CD55, CHPF, CLU, COL11A1, COL15A1, CORO2B, CTSA, CYTL1, DHCR24, DNAJC10, DNASE1L1, DNASE2, DPY19L1, ECM2, EEIG1, EFHD1, EIF2AK3, EPYC, FMOD, FUCA1, GALNT1, GAS6, GDPD5, GFPT1, GLMP, GPC4, GRN, HAPLN1, IFITM10, ISLR, ITGA10, ITGA11, ITGB5, ITGBL1, JAM3, JDP2, KDELR2, KDELR3, KIAA0232, LGR5, LRPAP1, LTBP2, MBTPS1, MEGF6, MELTF, METRNL, METTL9, MFGE8, MKNK2, MRAP2, MTHFD2, NANOS1, NIBAN1, NR4A1, NTRK2, NUCB2, OSTM1, PCK2, PCSK5, PCYOX1L, PDGFRL, PDIA4, PLXNA4, PRCP, PRELP, PSAT1, PTGIS, RAMP1, RBPMS2, RPN2, SAA1, SCPEP1, SERPINA3, SLC17A5, SLC1A5, SLC35G1, SLC37A3, SLC38A1, SLC7A2, SMOC1, SPCS3, SSR3, SYBU, THBS1, THBS2, THBS3, TIMP3, TMEM167A, TMEM25, TMEM50B, TPP1, TRIB3, TSPAN8, WARS1, WIPI1, XBP1 (PMID 31863870)
- AARS1, ADAM9, ANLN, ATM, BCAT1, BRIP1, CARS1, CAT, CCNB2, CCNG1, CCNG2, CDC42BPA, CENPE, CENPF, CEP135, CIT, COLGALT2, CPAP, CTH, DDIT4, EGF, EPB41L2, EPRS1, GABBR1, GBE1, GPR21, GPR52, GPSM2, GRB10, GYG2, IDH1, IL20RB, INSIG1, ITGB1, JAK2, LCP2, MACF1, MAP1B, MARS1, MAT2A, MPHOSPH9, MRE11, MS4A3, MSMO1, NUF2, PDCD4, PHGDH, PIK3CB, PLEKHA1, PPP3CB, PRDX3, PTENP1, PTPRC, RPS6KA5, SMARCA1, SPC25, STAT5B, TBXA2R, TF, TGM2, TOP2A, TP53, TPR, TRIB2, TTK, TTN, TUBE1 (PMID 34581912)
- CYP19A1, HMGCR, NR0B1, NR5A1 (PMID 22982764)
- KEAP1, NRF1, PPARGC1A, TFAM (PMID 35842139)
- CLDN3, CLDN4, OCLN (PMID 27153755)
- CD44, HAS2 (PMID 18196609)
- A2M (PMID 21144892)
- ACAN (PMID 16624732)

T-2 Toxin results in increased expression of mRNA:
- ACTR1A, AIMP2, AKAP3, AKAP4, AKIRIN2, ALAS1, ALAS2, ARRB2, AXL, BAK1, BCL2, BOP1, C5, CDK5, CLN8, CLU, COX15, CRYAB, CSF1, CSRNP1, CYP11A1, DDX56, DFFA, DGCR8, DUSP1, DYNLL1, EMG1, EPAS1, EPB42, EXOSC2, FECH, FOSL2, FOXO3B, GAN, GDF15, GP6, GSS, H4C8, HBZ, HSPB1, ID2, IER3, IFI16, IKZF3, IMP4, IRAK1, IRAK2, JAG1, JAG2, JUN, KCNC3, KDM4D, KIT, KLF6, KRT8, LBH, LIN28A, LYZ, MAPK8IP1, NEFH, NELFE, NHEJ1, NOLC1, NOP14, NOP2, PDGFA, PEA15, PES1, PHLDA1, PIK3R3, POLR2E, POLR3C, POP4, PPP1R10, PRMT5, PRPF6, PSMC2, PTPRF, PXN, RELA, RHOB, RP9, RPAP1, RPP21, RPP25, RPP40, SAP30BP, SELENOS, SF3B2, SGK1, SNU13, SPHK1, SPI1, SQSTM1, TFE3, TGFBR3, THBS1, TNFRSF12A, TNFRSF21, TRMT1, TRMU, TSC22D1, TSR2, TTC7A, TXNL4B, UTP14A, ZBTB40, ZNF2, ZNF346, ZNF382, ZNF623 (PMID 34581912)
- ABRAXAS2, AK2, AUP1, BCCIP, BUD23, CCDC137, CCDC34, CDKN3, CFAP96, COPZ1, COQ5, CORO1C, COX19, CREB5, CWC27, DCPS, DCXR, DDB2, DDX52, FAM162A, FAM216A, FBXO22, GADD45GIP1, GAL, GASK1B, GATB, GDF5, GPATCH4, H2BC5, HAS2, HBS1L, HMGA1, HYI, IDH3B, KCNMA1, KRT10-AS1, MDM2, MPDU1, MRPL58, MRPS18C, MRPS22, NOL9, NRIP3, PHB1, PPCS, PRICKLE2, RAB20, RLIG1, RUVBL1, RUVBL2, SMS, SRFBP1, TATDN1, TIMM50, TOMM34, VEPH1, WDR54, WDR74, ZBTB21, ZC3H8, ZNF22 (PMID 31863870)
- CASP12, DDIT3, HSPA5 (PMID 34673134)
- CXCL8, CYP1A1 (PMID 21453744)
- ADAMTS5 (PMID 18196609)
- BAX (PMID 16307838)
- CYP21A2 (PMID 22982764)
- MMP13 (PMID 21144892)
- NFE2L2 (PMID 35842139)

T-2 Toxin results in increased expression of protein:
- ACTR1A, AHCY, DIABLO, NQO2, PAFAH1B2, PGLS, PSMC2, PSME3, SERPINB9, TCP1, VAT1, VDAC2, YBX1 (PMID 34581912)
- ATF4, CASP12, DDIT3 (PMID 34673134)
- BAX, BCL2, TP53 (PMID 19524637)
- ERN1, HSPA5 (PMID 31170431)
- IL1B, TNF (PMID 18196609)
- MMP1, MMP13 (PMID 21144892)
- CXCL8 (PMID 21453744)
- CYP1A1 (PMID 31470059)
- NFE2L2 (PMID 35842139)

T-2 Toxin results in decreased expression of protein:
- ADK, ANXA1, ATIC, CCT2, CS, GANAB, MS4A3, PRDX3, RAD23 (PMID 34581912)
- KEAP1, NRF1, PPARGC1A, TFAM (PMID 35842139)
- A2M, TIMP1, TIMP2 (PMID 21144892)
- ERN2, MUC2, OCLN (PMID 31170431)
- ACAN (PMID 16624732)
- AHR (PMID 31470059)
- CD44 (PMID 18196609)

T-2 Toxin results in increased activity of protein:
- CASP7, CASP9 (PMID 19524637)
- CHEK2, H2AX (PMID 20150440)
- CASP3 (PMID 19428930)

T-2 Toxin results in increased phosphorylation of protein:
- ATM (PMID 20150440)
- EIF2AK3 (PMID 34673134)
- MLKL (PMID 39966150)

T-2 Toxin affects the localization of protein:
- BAX, CYCS (PMID 19541794)

T-2 Toxin results in increased expression of protein alternative form:
- XBP1 (PMID 31170431)

Interactions in context:
- Selenium inhibits the reaction [T-2 Toxin results in decreased expression of A2M mRNA] (PMID 21144892)
- Selenium promotes the reaction [T-2 Toxin results in decreased expression of A2M protein] (PMID 21144892)
- T-2 Toxin inhibits the reaction [[CGA protein co-treated with FSHB protein] results in increased expression of AREG mRNA] (PMID 30951242)
- salubrinal promotes the reaction [T-2 Toxin results in increased expression of ATF4 protein] (PMID 34673134)
- Selenium inhibits the reaction [T-2 Toxin results in increased expression of BAX mRNA] (PMID 16307838)
- salubrinal inhibits the reaction [T-2 Toxin results in increased expression of CASP12 mRNA] (PMID 34673134)
- salubrinal inhibits the reaction [T-2 Toxin results in increased expression of CASP12 protein] (PMID 34673134)
- Selenium inhibits the reaction [T-2 Toxin results in decreased expression of CD44 protein] (PMID 18196609)
- T-2 Toxin inhibits the reaction [[CGA protein co-treated with FSHB protein] results in increased expression of EREG mRNA] (PMID 30951242)
- T-2 Toxin inhibits the reaction [[CGA protein co-treated with FSHB protein] results in increased expression of PGR mRNA] (PMID 30951242)
- 2-morpholin-4-yl-6-thianthren-1-yl-pyran-4-one inhibits the reaction [T-2 Toxin results in increased activity of CHEK2 protein] (PMID 20150440)
- illite inhibits the reaction [T-2 Toxin results in decreased expression of CLDN3 mRNA] (PMID 27153755)
- illite inhibits the reaction [T-2 Toxin results in decreased expression of CLDN4 mRNA] (PMID 27153755)
- 4-(4-fluorophenyl)-2-(4-hydroxyphenyl)-5-(4-pyridyl)imidazole inhibits the reaction [T-2 Toxin promotes the reaction [IL1B protein results in increased secretion of CXCL8 protein]] (PMID 21453744)
- SB 203580 inhibits the reaction [T-2 Toxin promotes the reaction [IL1B protein results in increased secretion of CXCL8 protein]] (PMID 21453744)
- T-2 Toxin promotes the reaction [IL1B protein results in increased expression of CXCL8 mRNA] (PMID 21453744)
- T-2 Toxin promotes the reaction [IL1B protein results in increased expression of CXCL8 protein] (PMID 21453744)
- T-2 Toxin promotes the reaction [IL1B protein results in increased secretion of CXCL8 protein] (PMID 21453744)
- 1-Methyl-3-isobutylxanthine inhibits the reaction [T-2 Toxin inhibits the reaction [FSHB protein results in increased expression of CYP19A1 mRNA]] (PMID 30951242)
- T-2 Toxin inhibits the reaction [FSHB protein results in increased expression of CYP19A1 mRNA] (PMID 30951242)
- Dactinomycin inhibits the reaction [T-2 Toxin results in increased expression of CYP1A1 mRNA] (PMID 31470059)
- Resveratrol inhibits the reaction [T-2 Toxin results in increased expression of CYP1A1 mRNA] (PMID 21453744)
- T-2 Toxin promotes the reaction [IL1B protein results in increased expression of CYP1A1 mRNA] (PMID 21453744)
- T-2 Toxin promotes the reaction [NRF1 protein binds to CYP1A1 promoter] (PMID 31470059)
- T-2 Toxin promotes the reaction [SP1 protein binds to CYP1A1 promoter] (PMID 31470059)
- salubrinal inhibits the reaction [T-2 Toxin results in increased expression of DDIT3 mRNA] (PMID 34673134)
- salubrinal inhibits the reaction [T-2 Toxin results in increased expression of DDIT3 protein] (PMID 34673134)
- ERN1 protein promotes the reaction [T-2 Toxin results in decreased expression of ERN2 protein] (PMID 31170431)
- ERN1 protein promotes the reaction [T-2 Toxin results in decreased expression of MUC2 protein] (PMID 31170431)
- ERN2 protein inhibits the reaction [T-2 Toxin results in decreased expression of MUC2 protein] (PMID 31170431)
- 1-Methyl-3-isobutylxanthine inhibits the reaction [T-2 Toxin inhibits the reaction [FSHB protein results in increased expression of LHCGR mRNA]] (PMID 30951242)
- 1-Methyl-3-isobutylxanthine inhibits the reaction [T-2 Toxin inhibits the reaction [FSHB protein results in increased expression of STAR mRNA]] (PMID 30951242)
- T-2 Toxin inhibits the reaction [FSHB protein results in increased expression of LHCGR mRNA] (PMID 30951242)
- T-2 Toxin inhibits the reaction [FSHB protein results in increased expression of STAR mRNA] (PMID 30951242)
- T-2 Toxin inhibits the reaction [FSHB protein results in increased secretion of Estradiol] (PMID 30951242)
- T-2 Toxin inhibits the reaction [FSHB protein results in increased secretion of Progesterone] (PMID 30951242)
- 2-morpholin-4-yl-6-thianthren-1-yl-pyran-4-one inhibits the reaction [T-2 Toxin results in increased activity of H2AX protein] (PMID 20150440)
- salubrinal inhibits the reaction [T-2 Toxin results in increased expression of HSPA5 mRNA] (PMID 34673134)
- salubrinal inhibits the reaction [T-2 Toxin results in increased expression of HSPA5 protein] (PMID 34673134)
- T-2 Toxin results in increased expression of and results in decreased phosphorylation of HSPB1 protein (PMID 34581912)
- Selenium promotes the reaction [T-2 Toxin results in increased expression of IL1B protein] (PMID 18196609)
- T-2 Toxin inhibits the reaction [8-Bromo Cyclic Adenosine Monophosphate results in increased expression of LHCGR mRNA] (PMID 30951242)
- 4-(4-(3-(pyridin-2-yl)-1H-pyrazol-4-yl)pyridin-2-yl)-N-(tetrahydro-2H-pyran-4-yl)benzamide inhibits the reaction [T-2 Toxin results in increased expression of MMP13 mRNA] (PMID 35213812)
- 4-(4-(3-(pyridin-2-yl)-1H-pyrazol-4-yl)pyridin-2-yl)-N-(tetrahydro-2H-pyran-4-yl)benzamide inhibits the reaction [T-2 Toxin results in increased expression of MMP13 protein] (PMID 35213812)
- Selenium inhibits the reaction [T-2 Toxin results in increased expression of MMP13 mRNA] (PMID 21144892)
- Selenium inhibits the reaction [T-2 Toxin results in increased expression of MMP13 protein] (PMID 21144892)
- NFE2L2 protein affects the reaction [T-2 Toxin results in decreased expression of NRF1 mRNA] (PMID 35842139)
- NFE2L2 protein affects the reaction [T-2 Toxin results in decreased expression of NRF1 protein] (PMID 35842139)
- NFE2L2 protein affects the reaction [T-2 Toxin results in decreased expression of PPARGC1A mRNA] (PMID 35842139)
- NFE2L2 protein affects the reaction [T-2 Toxin results in decreased expression of PPARGC1A protein] (PMID 35842139)
- NFE2L2 protein affects the reaction [T-2 Toxin results in decreased expression of TFAM mRNA] (PMID 35842139)
- NFE2L2 protein affects the reaction [T-2 Toxin results in decreased expression of TFAM protein] (PMID 35842139)
- illite inhibits the reaction [T-2 Toxin results in decreased expression of OCLN mRNA] (PMID 27153755)
- T-2 Toxin inhibits the reaction [8-Bromo Cyclic Adenosine Monophosphate results in increased expression of STAR mRNA] (PMID 30951242)
- T-2 Toxin inhibits the reaction [Triiodothyronine results in increased activity of THRB protein] (PMID 31077750)
- Selenium inhibits the reaction [T-2 Toxin results in decreased expression of TIMP1 protein] (PMID 21144892)
- Selenium inhibits the reaction [T-2 Toxin results in decreased expression of TIMP2 protein] (PMID 21144892)
- Selenium promotes the reaction [T-2 Toxin results in increased expression of TNF protein] (PMID 18196609)
- T-2 Toxin inhibits the reaction [Thyroxine binds to TTR protein] (PMID 31077750)

Effects on cell and tissue processes:
- necrostatin-1 inhibits the reaction [T-2 Toxin results in increased apoptotic process], in Chondrocytes, Cell Line, Transformed (PMID 39966150)
- T-2 Toxin results in increased apoptotic process, in Chondrocytes, Cell Line, Transformed (PMID 39966150)
- NFE2L2 protein affects the reaction [[T-2 Toxin affects ATP metabolic process] which results in decreased abundance of Adenosine Triphosphate], in Neurons, Cell Line, Tumor (PMID 35842139)
- T-2 Toxin affects ATP metabolic process, in Neurons, Cell Line, Tumor (PMID 35842139)
- [T-2 Toxin affects ATP metabolic process] which results in decreased abundance of Adenosine Triphosphate, in Neurons, Cell Line, Tumor (PMID 35842139)
- T-2 Toxin inhibits the reaction [FSHB protein results in increased cAMP biosynthetic process], in Cumulus Cells, Cells, Cultured (PMID 30951242)
- T-2 Toxin results in increased cell death, in Caco-2 Cells (PMID 27153755)
- [deoxynivalenol co-treated with T-2 Toxin] affects cellular metabolic process, in Chondrocytes, Cell Line (PMID 30251759)
- necrostatin-1 inhibits the reaction [T-2 Toxin results in decreased cellular metabolic process], in Chondrocytes, Cell Line, Transformed (PMID 39966150)
- NFE2L2 protein affects the reaction [T-2 Toxin results in decreased cellular metabolic process], in Neurons, Cell Line, Tumor (PMID 35842139)
- salubrinal inhibits the reaction [T-2 Toxin results in decreased cellular metabolic process], in Chondrocytes, Cell Line, Transformed (PMID 34673134)
- T-2 Toxin affects cellular metabolic process, in Chondrocytes, Cell Line (PMID 30251759)
- T-2 Toxin results in decreased cellular metabolic process, in Chondrocytes, Cell Line, Transformed (PMID 34673134, 39966150)
- T-2 Toxin results in decreased cellular metabolic process, in Neurons, Cell Line, Tumor (PMID 35842139)
- 4-(4-(3-(pyridin-2-yl)-1H-pyrazol-4-yl)pyridin-2-yl)-N-(tetrahydro-2H-pyran-4-yl)benzamide inhibits the reaction [T-2 Toxin results in decreased collagen fibril organization], in Chondrocytes, Cells, Cultured (PMID 35213812)
- T-2 Toxin results in decreased collagen fibril organization, in Chondrocytes, Cells, Cultured (PMID 35213812)
- T-2 Toxin results in increased DNA catabolic process, endonucleolytic, in Hep G2 Cells (PMID 38128774)
- T-2 Toxin affects glutathione metabolic process, in Neurons, Cell Line, Tumor (PMID 35842139)
- [T-2 Toxin affects glutathione metabolic process] which results in decreased abundance of Glutathione, in Neurons, Cell Line, Tumor (PMID 35842139)
- T-2 Toxin results in decreased intestinal epithelial structure maintenance, in Caco-2 Cells (PMID 31170431)
- T-2 Toxin results in increased micronucleus organization, in Hep G2 Cells (PMID 38128774)
- NFE2L2 protein affects the reaction [T-2 Toxin results in decreased mitochondrial DNA replication], in Neurons, Cell Line, Tumor, Mitochondria (PMID 35842139)
- T-2 Toxin results in decreased mitochondrial DNA replication, in Neurons, Cell Line, Tumor, Mitochondria (PMID 35842139)
- T-2 Toxin results in increased negative regulation of cell population proliferation, in Caco-2 Cells (PMID 31170431)
- T-2 Toxin results in increased negative regulation of cell population proliferation, in K562 Cells (PMID 34581912)
- [T-2 Toxin results in decreased expression of MS4A3 protein] which results in increased negative regulation of erythrocyte differentiation, in K562 Cells (PMID 34581912)
- T-2 Toxin results in increased negative regulation of erythrocyte differentiation, in K562 Cells (PMID 34581912)
- ERN1 protein promotes the reaction [T-2 Toxin results in increased negative regulation of mucus secretion], in HT29 Cells (PMID 31170431)
- T-2 Toxin results in increased negative regulation of mucus secretion, in Caco-2 Cells (PMID 31170431)
- T-2 Toxin results in increased negative regulation of mucus secretion, in HT29 Cells (PMID 31170431)
- nivalenol promotes the reaction [T-2 Toxin results in decreased positive regulation of cell population proliferation], in Liver, Cell Line, Tumor (PMID 28935499)
- T-2 Toxin promotes the reaction [nivalenol results in decreased positive regulation of cell population proliferation], in Liver, Cell Line, Tumor (PMID 28935499)
- T-2 Toxin results in decreased positive regulation of cell population proliferation, in Liver, Cell Line, Tumor (PMID 28935499)
- T-2 Toxin results in increased positive regulation of cytolysis, in K562 Cells (PMID 34581912)
- NFE2L2 protein affects the reaction [[T-2 Toxin affects reactive oxygen species metabolic process] which results in increased abundance of Reactive Oxygen Species], in Neurons, Cell Line, Tumor (PMID 35842139)
- T-2 Toxin affects reactive oxygen species metabolic process, in Neurons, Cell Line, Tumor (PMID 35842139)
- [T-2 Toxin affects reactive oxygen species metabolic process] which results in increased abundance of Reactive Oxygen Species, in Neurons, Cell Line, Tumor (PMID 35842139)
- NFE2L2 protein affects the reaction [T-2 Toxin affects regulation of mitochondrial membrane potential], in Neurons, Cell Line, Tumor, Mitochondria (PMID 35842139)
- T-2 Toxin affects regulation of mitochondrial membrane potential, in Neurons, Cell Line, Tumor, Mitochondria (PMID 35842139)
- T-2 Toxin affects the reaction [CGA protein results in increased testosterone secretion], in Testis, Leydig Cells, Cells, Cultured (PMID 25962641)
